One subsystem of Bordbar2011_TissueSpecific-Adipocyte_MetabolicNetwork (BioModels MODEL1111070000), a genome-scale metabolic model of Homo sapiens: 32 reactions and 30 genes (part 2 of 2).

17. Beta oxidation of long chain fatty acid
   CoA + FAD + H2O + NAD+ + Palmitoyl-CoA (n-C16:0CoA) => Acetyl-CoA + FADH2 + H+ + NADH + Tetradecanoyl-CoA (n-C14:0CoA)  (mitochondrion)
   Genes: ((NM_006111.1 and NM_001127328.1 and NM_004092.2 and NM_005327.2) or (NM_006111.1 and NM_000016.2 and NM_004092.2 and NM_004493.2) or (NM_006111.1 and NM_000016.2 and NM_004092.2 and NM_005327.2) or (NM_006111.1 and NM_001608.2 and NM_004092.2 and NM_001037811.2) or (NM_006111.1 and NM_014049.3 and NM_004092.2 and NM_004493.2) or (NM_006111.1 and NM_000018.2 and NM_004092.2 and NM_001037811.2) or (NM_006111.1 and NM_000018.2 and NM_004092.2 and NM_004493.2) or (NM_001127328.1 and (NM_000182.3 and NM_000183.1)) or (NM_000018.2 and (NM_000182.3 and NM_000183.1)) or (NM_006111.1 and NM_000016.2 and NM_004092.2 and NM_001037811.2) or (NM_006111.1 and NM_001127328.1 and NM_004092.2 and NM_004493.2) or (NM_006111.1 and NM_001608.2 and NM_004092.2 and NM_005327.2) or (NM_006111.1 and NM_014049.3 and NM_004092.2 and NM_001037811.2) or (NM_006111.1 and NM_0010338...

18. Beta oxidation of long chain fatty acid
   CoA + FAD + H2O + NAD+ + Tetradecanoyl-CoA (n-C14:0CoA) => Acetyl-CoA + Dodecanoyl-CoA (n-C12:0CoA) + FADH2 + H+ + NADH  (mitochondrion)
   Genes: ((NM_006111.1 and NM_001127328.1 and NM_004092.2 and NM_001037811.2) or (NM_006111.1 and NM_001608.2 and NM_004092.2 and NM_004493.2) or (NM_006111.1 and NM_001608.2 and NM_004092.2 and NM_005327.2) or (NM_000016.2 and (NM_000182.3 and NM_000183.1)) or (NM_006111.1 and NM_000016.2 and NM_004092.2 and NM_004493.2) or (NM_006111.1 and NM_000016.2 and NM_004092.2 and NM_005327.2) or (NM_006111.1 and NM_001608.2 and NM_004092.2 and NM_001037811.2) or (NM_006111.1 and NM_014049.3 and NM_004092.2 and NM_005327.2) or (NM_001608.2 and (NM_000182.3 and NM_000183.1)) or (NM_014049.3 and (NM_000182.3 and NM_000183.1)) or (NM_006111.1 and NM_000016.2 and NM_004092.2 and NM_001037811.2) or (NM_006111.1 and NM_001127328.1 and NM_004092.2 and NM_004493.2) or (NM_006111.1 and NM_001127328.1 and NM_004092.2 and NM_005327.2) or (NM_006111.1 and NM_014049.3 and NM_004092...

19. Beta oxidation of fatty acid
   CoA + Dodecanoyl-CoA (n-C12:0CoA) + FAD + H2O + NAD+ => Acetyl-CoA + Decanoyl-CoA (C10:0CoA) + FADH2 + H+ + NADH  (mitochondrion)
   Genes: (NM_006111.1 and NM_001608.2 and NM_004092.2 and NM_001037811.2) or (NM_006111.1 and NM_001608.2 and NM_004092.2 and NM_004493.2) or (NM_006111.1 and NM_000016.2 and NM_004092.2 and NM_001037811.2) or (NM_006111.1 and NM_000016.2 and NM_004092.2 and NM_004493.2) or (NM_006111.1 and NM_001127328.1 and NM_004092.2 and NM_004493.2) or (NM_000016.2 and (NM_000182.3 and NM_000183.1)) or (NM_006111.1 and NM_001608.2 and NM_004092.2 and NM_005327.2) or (NM_006111.1 and NM_000016.2 and NM_004092.2 and NM_005327.2) or (NM_006111.1 and NM_001127328.1 and NM_004092.2 and NM_001037811.2) or (NM_006111.1 and NM_001127328.1 and NM_004092.2 and NM_005327.2) or (NM_001608.2 and (NM_000182.3 and NM_000183.1)) or (NM_001127328.1 and (NM_000182.3 and NM_000183.1))

20. Beta oxidation of fatty acid
   CoA + Decanoyl-CoA (C10:0CoA) + FAD + H2O + NAD+ => Acetyl-CoA + FADH2 + H+ + NADH + Octanoyl-CoA (C8:0CoA)  (mitochondrion)
   Genes: (NM_001608.2 and (NM_000182.3 and NM_000183.1)) or (NM_000016.2 and (NM_000182.3 and NM_000183.1)) or (NM_006111.1 and NM_001608.2 and NM_004092.2 and NM_001037811.2) or (NM_006111.1 and NM_001608.2 and NM_004092.2 and NM_004493.2) or (NM_006111.1 and NM_000016.2 and NM_004092.2 and NM_001037811.2) or (NM_006111.1 and NM_001608.2 and NM_004092.2 and NM_005327.2) or (NM_006111.1 and NM_000016.2 and NM_004092.2 and NM_004493.2) or (NM_006111.1 and NM_000016.2 and NM_004092.2 and NM_005327.2) or (NM_006111.1 and NM_001127328.1 and NM_004092.2 and NM_001037811.2) or (NM_006111.1 and NM_001127328.1 and NM_004092.2 and NM_004493.2) or (NM_006111.1 and NM_001127328.1 and NM_004092.2 and NM_005327.2) or (NM_001127328.1 and (NM_000182.3 and NM_000183.1))

21. Beta oxidation of fatty acid
   CoA + FAD + H2O + NAD+ + Octanoyl-CoA (C8:0CoA) => Acetyl-CoA + FADH2 + H+ + Hexanoyl-CoA (C6:0CoA) + NADH  (mitochondrion)
   Genes: (NM_006111.1 and NM_000016.2 and NM_004092.2 and NM_004493.2) or (NM_001608.2 and (NM_000182.3 and NM_000183.1)) or (NM_006111.1 and NM_001608.2 and NM_004092.2 and NM_005327.2) or (NM_006111.1 and NM_000016.2 and NM_004092.2 and NM_001037811.2) or (NM_006111.1 and NM_001127328.1 and NM_004092.2 and NM_004493.2) or (NM_006111.1 and NM_001127328.1 and NM_004092.2 and NM_005327.2) or (NM_001127328.1 and (NM_000182.3 and NM_000183.1)) or (NM_006111.1 and NM_001608.2 and NM_004092.2 and NM_001037811.2) or (NM_006111.1 and NM_001608.2 and NM_004092.2 and NM_004493.2) or (NM_006111.1 and NM_000016.2 and NM_004092.2 and NM_005327.2) or (NM_006111.1 and NM_001127328.1 and NM_004092.2 and NM_001037811.2) or (NM_000016.2 and (NM_000182.3 and NM_000183.1))

22. Beta oxidation of fatty acid
   CoA + FAD + H2O + Hexanoyl-CoA (C6:0CoA) + NAD+ => Acetyl-CoA + Butanoyl-CoA (C4:0CoA) + FADH2 + H+ + NADH  (mitochondrion)
   Genes: ((NM_006111.1 and NM_000016.2 and NM_004092.2 and NM_001037811.2) or (NM_006111.1 and NM_001127328.1 and NM_004092.2 and NM_004493.2) or (NM_006111.1 and NM_001127328.1 and NM_004092.2 and NM_005327.2) or (NM_000017.2 and (NM_000182.3 and NM_000183.1)) or (NM_006111.1 and NM_000017.2 and NM_004092.2 and NM_004493.2) or (NM_006111.1 and NM_000017.2 and NM_004092.2 and NM_005327.2) or (NM_006111.1 and NM_001127328.1 and NM_004092.2 and NM_001037811.2) or (NM_006111.1 and NM_001608.2 and NM_004092.2 and NM_004493.2) or (NM_006111.1 and NM_001608.2 and NM_004092.2 and NM_005327.2) or (NM_001127328.1 and (NM_000182.3 and NM_000183.1)) or (NM_001608.2 and (NM_000182.3 and NM_000183.1)) or (NM_006111.1 and NM_000017.2 and NM_004092.2 and NM_001037811.2) or (NM_006111.1 and NM_000016.2 and NM_004092.2 and NM_004493.2) or (NM_006111.1 and NM_000016.2 and NM_004...

23. Beta oxidation of fatty acid
   Butanoyl-CoA (C4:0CoA) + CoA + FAD + H2O + NAD+ => 2 Acetyl-CoA + FADH2 + H+ + NADH  (mitochondrion)
   Genes: (NM_000017.2 and (NM_000182.3 and NM_000183.1)) or (NM_001127328.1 and (NM_000182.3 and NM_000183.1)) or (NM_000016.2 and (NM_000182.3 and NM_000183.1)) or (NM_006111.1 and NM_000017.2 and NM_004092.2 and NM_001037811.2) or (NM_006111.1 and NM_000017.2 and NM_004092.2 and NM_004493.2) or (NM_006111.1 and NM_000017.2 and NM_004092.2 and NM_005327.2) or (NM_006111.1 and NM_000016.2 and NM_004092.2 and NM_001037811.2) or (NM_006111.1 and NM_000016.2 and NM_004092.2 and NM_004493.2) or (NM_006111.1 and NM_000016.2 and NM_004092.2 and NM_005327.2) or (NM_006111.1 and NM_001127328.1 and NM_004092.2 and NM_001037811.2) or (NM_006111.1 and NM_001127328.1 and NM_004092.2 and NM_004493.2) or (NM_006111.1 and NM_001127328.1 and NM_004092.2 and NM_005327.2)

24. Beta oxidation of fatty acid
   9 CoA + eicosenoyl-CoA (C20:1CoA, n-11) + 8 FAD + 9 H2O + 9 NAD+ => 10 Acetyl-CoA + 8 FADH2 + 9 H+ + 9 NADH  (mitochondrion)
   Genes: ((NM_006111.1 and NM_014049.3 and NM_001919.2 and NM_004092.2 and NM_001037811.2) or (NM_006111.1 and NM_001033859.1 and NM_001919.2 and NM_004092.2 and NM_001037811.2) or (NM_006111.1 and NM_001033859.1 and NM_001919.2 and NM_004092.2 and NM_004493.2) or (NM_006111.1 and NM_000018.2 and NM_001919.2 and NM_004092.2 and NM_004493.2) or (NM_006111.1 and NM_000018.2 and NM_001919.2 and NM_004092.2 and NM_005327.2) or (NM_000018.2 and NM_001919.2 and (NM_000182.3 and NM_000183.1)) or (NM_006111.1 and NM_014049.3 and NM_001919.2 and NM_004092.2 and NM_004493.2) or (NM_006111.1 and NM_001033859.1 and NM_001919.2 and NM_004092.2 and NM_005327.2) or (NM_014049.3 and NM_001919.2 and (NM_000182.3 and NM_000183.1)) or (NM_006111.1 and NM_014049.3 and NM_001919.2 and NM_004092.2 and NM_005327.2) or (NM_006111.1 and NM_000018.2 and NM_001919.2 and NM_004092.2 and NM_0010...

25. Beta oxidation of fatty acid
   9 CoA + eicosenoyl-CoA (C20:1CoA, n-9) + 8 FAD + 9 H2O + 9 NAD+ => 10 Acetyl-CoA + 8 FADH2 + 9 H+ + 9 NADH  (mitochondrion)
   Genes: ((NM_006111.1 and NM_014049.3 and NM_001919.2 and NM_004092.2 and NM_001037811.2) or (NM_006111.1 and NM_014049.3 and NM_001919.2 and NM_004092.2 and NM_004493.2) or (NM_006111.1 and NM_001033859.1 and NM_001919.2 and NM_004092.2 and NM_004493.2) or (NM_006111.1 and NM_001033859.1 and NM_001919.2 and NM_004092.2 and NM_005327.2) or (NM_006111.1 and NM_014049.3 and NM_001919.2 and NM_004092.2 and NM_005327.2) or (NM_006111.1 and NM_001033859.1 and NM_001919.2 and NM_004092.2 and NM_001037811.2) or (NM_006111.1 and NM_000018.2 and NM_001919.2 and NM_004092.2 and NM_001037811.2) or (NM_006111.1 and NM_000018.2 and NM_001919.2 and NM_004092.2 and NM_004493.2) or (NM_006111.1 and NM_000018.2 and NM_001919.2 and NM_004092.2 and NM_005327.2) or (NM_000018.2 and NM_001919.2 and (NM_000182.3 and NM_000183.1)) or (NM_014049.3 and NM_001919.2 and (NM_000182.3 and NM_000...

26. Beta oxidation of fatty acid
   9 CoA + eicosadienoyl-CoA (C20:2CoA, n-6) + 7 FAD + 9 H2O + 9 NAD+ => 10 Acetyl-CoA + 7 FADH2 + 9 H+ + 9 NADH  (mitochondrion)
   Genes: ((NM_006111.1 and NM_014049.3 and NM_001359.1 and NM_001919.2 and NM_004092.2 and NM_005327.2) or (NM_006111.1 and NM_001033859.1 and NM_001359.1 and NM_001919.2 and NM_004092.2 and NM_001037811.2) or (NM_006111.1 and NM_000018.2 and NM_001359.1 and NM_001919.2 and NM_004092.2 and NM_004493.2) or (NM_001033859.1 and NM_001359.1 and NM_001919.2 and (NM_000182.3 and NM_000183.1)) or (NM_000018.2 and NM_001359.1 and NM_001919.2 and (NM_000182.3 and NM_000183.1)) or (NM_006111.1 and NM_014049.3 and NM_001359.1 and NM_001919.2 and NM_004092.2 and NM_001037811.2) or (NM_006111.1 and NM_001033859.1 and NM_001359.1 and NM_001919.2 and NM_004092.2 and NM_004493.2) or (NM_006111.1 and NM_000018.2 and NM_001359.1 and NM_001919.2 and NM_004092.2 and NM_005327.2) or (NM_006111.1 and NM_014049.3 and NM_001359.1 and NM_001919.2 and NM_004092.2 and NM_004493.2) or (NM_006111....

27. Beta oxidation of fatty acid
   9 CoA + eicosatrienoyl-CoA (C20:3CoA, n-6) + 6 FAD + 9 H2O + 9 NAD+ => 10 Acetyl-CoA + 6 FADH2 + 9 H+ + 9 NADH  (mitochondrion)
   Genes: ((NM_006111.1 and NM_014049.3 and NM_001359.1 and NM_001919.2 and NM_004092.2 and NM_005327.2) or (NM_006111.1 and NM_001033859.1 and NM_001359.1 and NM_001919.2 and NM_004092.2 and NM_001037811.2) or (NM_006111.1 and NM_000018.2 and NM_001359.1 and NM_001919.2 and NM_004092.2 and NM_005327.2) or (NM_006111.1 and NM_014049.3 and NM_001359.1 and NM_001919.2 and NM_004092.2 and NM_001037811.2) or (NM_006111.1 and NM_014049.3 and NM_001359.1 and NM_001919.2 and NM_004092.2 and NM_004493.2) or (NM_006111.1 and NM_000018.2 and NM_001359.1 and NM_001919.2 and NM_004092.2 and NM_001037811.2) or (NM_006111.1 and NM_000018.2 and NM_001359.1 and NM_001919.2 and NM_004092.2 and NM_004493.2) or (NM_000018.2 and NM_001359.1 and NM_001919.2 and (NM_000182.3 and NM_000183.1)) or (NM_006111.1 and NM_001033859.1 and NM_001359.1 and NM_001919.2 and NM_004092.2 and NM_004493.2) or...

28. Beta oxidation of fatty acid
   9 CoA + eicosatetraenoyl-CoA (C20:4CoA, n-6) + 5 FAD + 9 H2O + 9 NAD+ => 10 Acetyl-CoA + 5 FADH2 + 9 H+ + 9 NADH  (mitochondrion)
   Genes: ((NM_006111.1 and NM_001033859.1 and NM_001359.1 and NM_001919.2 and NM_004092.2 and NM_001037811.2) or (NM_006111.1 and NM_001033859.1 and NM_001359.1 and NM_001919.2 and NM_004092.2 and NM_004493.2) or (NM_014049.3 and NM_001359.1 and NM_001919.2 and (NM_000182.3 and NM_000183.1)) or (NM_001033859.1 and NM_001359.1 and NM_001919.2 and (NM_000182.3 and NM_000183.1)) or (NM_006111.1 and NM_014049.3 and NM_001359.1 and NM_001919.2 and NM_004092.2 and NM_001037811.2) or (NM_006111.1 and NM_014049.3 and NM_001359.1 and NM_001919.2 and NM_004092.2 and NM_004493.2) or (NM_006111.1 and NM_001033859.1 and NM_001359.1 and NM_001919.2 and NM_004092.2 and NM_005327.2) or (NM_006111.1 and NM_000018.2 and NM_001359.1 and NM_001919.2 and NM_004092.2 and NM_001037811.2) or (NM_006111.1 and NM_000018.2 and NM_001359.1 and NM_001919.2 and NM_004092.2 and NM_004493.2) or (NM_0...

29. Beta oxidation of fatty acid
   10 CoA + docosenoyl-CoA (C22:1CoA, n-9) + 9 FAD + 10 H2O + 10 NAD+ => 11 Acetyl-CoA + 9 FADH2 + 10 H+ + 10 NADH  (mitochondrion)
   Genes: (NM_006111.1 and NM_000018.2 and NM_001919.2 and NM_004092.2 and NM_001037811.2) or (NM_000018.2 and NM_001919.2 and (NM_000182.3 and NM_000183.1)) or (NM_006111.1 and NM_001033859.1 and NM_001919.2 and NM_004092.2 and NM_001037811.2) or (NM_006111.1 and NM_001033859.1 and NM_001919.2 and NM_004092.2 and NM_004493.2) or (NM_006111.1 and NM_000018.2 and NM_001919.2 and NM_004092.2 and NM_004493.2) or (NM_006111.1 and NM_000018.2 and NM_001919.2 and NM_004092.2 and NM_005327.2) or (NM_006111.1 and NM_001033859.1 and NM_001919.2 and NM_004092.2 and NM_005327.2) or (NM_001033859.1 and NM_001919.2 and (NM_000182.3 and NM_000183.1))

30. Beta oxidation of fatty acid
   10 CoA + 6 FAD + 10 H2O + 10 NAD+ + ocosatetraenoyl-CoA (C22:4CoA, n-6) => 11 Acetyl-CoA + 6 FADH2 + 10 H+ + 10 NADH  (mitochondrion)
   Genes: (NM_006111.1 and NM_000018.2 and NM_001359.1 and NM_001919.2 and NM_004092.2 and NM_001037811.2) or (NM_006111.1 and NM_000018.2 and NM_001359.1 and NM_001919.2 and NM_004092.2 and NM_004493.2) or (NM_006111.1 and NM_000018.2 and NM_001359.1 and NM_001919.2 and NM_004092.2 and NM_005327.2) or (NM_006111.1 and NM_001033859.1 and NM_001359.1 and NM_001919.2 and NM_004092.2 and NM_001037811.2) or (NM_006111.1 and NM_001033859.1 and NM_001359.1 and NM_001919.2 and NM_004092.2 and NM_004493.2) or (NM_006111.1 and NM_001033859.1 and NM_001359.1 and NM_001919.2 and NM_004092.2 and NM_005327.2) or (NM_000018.2 and NM_001359.1 and NM_001919.2 and (NM_000182.3 and NM_000183.1)) or (NM_001033859.1 and NM_001359.1 and NM_001919.2 and (NM_000182.3 and NM_000183.1))

31. Beta oxidation of fatty acid
   10 CoA + docosapentaenoyl-CoA (C22:5CoA, n-3) + 5 FAD + 10 H2O + 10 NAD+ => 11 Acetyl-CoA + 5 FADH2 + 10 H+ + 10 NADH  (mitochondrion)
   Genes: (NM_006111.1 and NM_000018.2 and NM_001359.1 and NM_001919.2 and NM_004092.2 and NM_001037811.2) or (NM_006111.1 and NM_000018.2 and NM_001359.1 and NM_001919.2 and NM_004092.2 and NM_004493.2) or (NM_006111.1 and NM_001033859.1 and NM_001359.1 and NM_001919.2 and NM_004092.2 and NM_001037811.2) or (NM_006111.1 and NM_001033859.1 and NM_001359.1 and NM_001919.2 and NM_004092.2 and NM_004493.2) or (NM_006111.1 and NM_001033859.1 and NM_001359.1 and NM_001919.2 and NM_004092.2 and NM_005327.2) or (NM_000018.2 and NM_001359.1 and NM_001919.2 and (NM_000182.3 and NM_000183.1)) or (NM_006111.1 and NM_000018.2 and NM_001359.1 and NM_001919.2 and NM_004092.2 and NM_005327.2) or (NM_001033859.1 and NM_001359.1 and NM_001919.2 and (NM_000182.3 and NM_000183.1))

32. Beta oxidation of fatty acid
   10 CoA + docosahexaenoyl-CoA (C22:6CoA, n-3) + 4 FAD + 10 H2O + 10 NAD+ => 11 Acetyl-CoA + 4 FADH2 + 10 H+ + 10 NADH  (mitochondrion)
   Genes: (NM_006111.1 and NM_001033859.1 and NM_001359.1 and NM_001919.2 and NM_004092.2 and NM_001037811.2) or (NM_006111.1 and NM_001033859.1 and NM_001359.1 and NM_001919.2 and NM_004092.2 and NM_004493.2) or (NM_001033859.1 and NM_001359.1 and NM_001919.2 and (NM_000182.3 and NM_000183.1)) or (NM_006111.1 and NM_000018.2 and NM_001359.1 and NM_001919.2 and NM_004092.2 and NM_004493.2) or (NM_006111.1 and NM_000018.2 and NM_001359.1 and NM_001919.2 and NM_004092.2 and NM_005327.2) or (NM_006111.1 and NM_001033859.1 and NM_001359.1 and NM_001919.2 and NM_004092.2 and NM_005327.2) or (NM_006111.1 and NM_000018.2 and NM_001359.1 and NM_001919.2 and NM_004092.2 and NM_001037811.2) or (NM_000018.2 and NM_001359.1 and NM_001919.2 and (NM_000182.3 and NM_000183.1))

Subsystem: Fatty acid oxidation